Reaction: UTP + D-Ribose 5-phosphate <-> UMP + 5-Phospho-alpha-D-ribose 1-diphosphate (SABIO-RK)

Spinacia oleracea: ribose-phosphate diphosphokinase (EC 2.7.6.1), PRS4 (Q9XGA1). Source: Implications of secondary structure prediction and amino acid sequence comparison of class I and class II phosphoribosyl diphosphate synthases on catalysis, regulation, and quaternary structure (PMID 11604537).
  D-Ribose 5-phosphate + UTP => UMP + 5-Phospho-alpha-D-ribose 1-diphosphate; activated by Mg2+; rate law Michaelis-Menten; recombinant; pH 7.6, 37 °C; concentration(D-Ribose 5-phosphate) 0.003 M, Km(UTP) 0.0005 ± 0.0002 M, concentration(UTP) 0.000125 to 0.008 M, Vmax 0.00011 ± 3.5e-05 mol s^-1 g^-1, concentration(Mg2+) 0.01 M